Text mining of the figure suggests these Homo sapiens genes: PIK3CA, PIK3CB, PIK3CD, PIK3CG, PIK3R3, PIK3R4, PIK3R5, PIK3R6, PIK3R1, PIK3R2, AKT1, AKT2, AKT3, MTOR, TAS2R63P, EIF4E, EIF4E2, EIF4E3, EIF4G1, EIF4G2, EIF4G3

Caption: Canonical phosphatidylinositol-3-kinase (PI3K) signaling. Key nodes are represented and examples of small molecule inhibitors acting on key components are shown. mTOR, mammalian target of rapamycin; 4EBP1, eukaryotic initiation factor 4E.
Paper: Targeting the Phosphatidylinositol-3-kinase Pathway in Gastric Cancer: Can Omics Improve Outcomes?. Phu Tran, et al. Int Neurourol J. 2016 Nov;20(Suppl 2):S131-140. PMC5169087, F1
Pathway figure: Canonical phosphatidylinositol-3-kinase (PI3K) signaling
